gcgra (ZFIN:ZDB-GENE-050516-1)
GO-CAM causal activity model. Organism: Danio rerio.

Annotated activities:
- gcgra has glucagon receptor activity [direct assay: PMID 19793957]
- gcgra acts causally upstream of or within regulation of glucose metabolic process [genetic interaction: PMID 26446275]
- gcgra has peptide hormone binding; input gcgb [physical interaction: PMID 26446275]
- gcgra has peptide hormone binding; input gcga [physical interaction: PMID 26446275]